mono-(2-ethylhexyl)phthalate
Mesocricetus auratus, Comparative Toxicogenomics Database, MeSH C016599

Mono-(2-ethylhexyl)phthalate results in increased expression of protein:
- CAT (PMID 2306265)
